MNXR197883: 1D-1-guanidino-3-amino-1,3-dideoxy-scyllo-inositol:pyruvate aminotransferase

Reaction: L-alanine + 1D-1-guanidino-1-deoxy-3-dehydro-scyllo-inositol = pyruvate + 1D-1-guanidino-3-amino-1,3-dideoxy-scyllo-inositol
Mass and charge balanced.
Compounds:
- L-alanine (MNXM1105732; chebi:57972), C3H7NO2, charge 0, SMILES C[C@H]([NH3+])C(=O)[O-]
- 1D-1-guanidino-1-deoxy-3-dehydro-scyllo-inositol (MNXM1371278; chebi:58291), C7H14N3O5, charge 1, SMILES NC(=[NH2+])N[C@H]1[C@H](O)[C@@H](O)[C@H](O)C(=O)[C@@H]1O
- pyruvate (MNXM23; chebi:15361), C3H3O3, charge -1, SMILES CC(=O)C(=O)[O-]
- 1D-1-guanidino-3-amino-1,3-dideoxy-scyllo-inositol (MNXM3144; chebi:58035), C7H18N4O4, charge 2, SMILES NC(=[NH2+])N[C@H]1[C@H](O)[C@@H](O)[C@H](O)[C@@H]([NH3+])[C@@H]1O
EC numbers: 2.6.1.56 (1D-1-guanidino-3-amino-1,3-dideoxy-scyllo-inositol transaminase)

The same reaction in each source database:
- KEGG R03502 (1D-1-guanidino-3-amino-1,3-dideoxy-scyllo-inositol:pyruvate aminotransferase): 1D-1-Guanidino-3-amino-1,3-dideoxy-scyllo-inositol + Pyruvate <=> 1D-1-Guanidino-1-deoxy-3-dehydro-scyllo-inositol + L-Alanine
- Rhea 15497: 1D-1-guanidino-3-amino-1,3-dideoxy-scyllo-inositol + pyruvate = 1D-1-guanidino-1-deoxy-3-dehydro-scyllo-inositol + L-alanine
- ModelSEED rxn02502 (1D-1-Guanidino-3-amino-1,3-dideoxy-scyllo-inositol:pyruvate aminotransferase; 1D-1-Guanidino-3-amino-1,3-dideoxy-scyllo-inositol:pyruvate; 1D-1-guanidino-3-amino-1,3-dideoxy-scyllo-inositol transaminase; 1D-1-guanidino-3-amino-1,3-dideoxy-scyllo-inositol:pyruvate aminotransferase; L-alanine-N-amidino-3-(or 5-)keto-scyllo-inosamine transaminase; R03502; aminotransferase; guanidinoaminodideoxy-scyllo-inositol-pyruvate aminotransferase): Pyruvate + 1D-1-Guanidino-3-amino-1,3-dideoxy-scyllo-inositol = L-Alanine + 1D-1-Guanidino-1-deoxy-3-dehydro-scyllo-inositol
